Hnf4g, hepatocyte nuclear factor 4, gamma (Rattus norvegicus)

Lipid-related gene in the LIPID MAPS Proteome Database (LMP013530). Gene ID 365744. UniProt F1M342.

Alternate names: hepatocyte nuclear factor 4-gamma;
Map Location: 2q24
Similarity: Belongs to the nuclear hormone receptor family
Similarity: Contains nuclear receptor DNA-binding domain
KEGG pathways: Maturity onset diabetes of the young
Reactome pathways: Developmental Biology; Gene Expression; Generic Transcription Pathway; Nuclear Receptor transcription pathway; Regulation of beta-cell development; Regulation of gene expression in beta cells
GO function: ligand-activated sequence-specific DNA binding RNA polymerase II transcription factor activity (IEA); sequence-specific DNA binding (IEA); steroid hormone receptor activity (IEA); zinc ion binding (IEA)
GO process: positive regulation of transcription, DNA-templated (IEA)
GO component: nucleus (IEA)
Domains: Nuclear hormone receptor, ligand-binding; Nuclear hormone receptor, ligand-binding, core; Steroid hormone receptor; Transcription factor COUP; Zinc finger, NHR/GATA-type; Zinc finger, nuclear hormone receptor-type